# HNF4A (hepatocyte nuclear factor 4 alpha) (part 2 of 2)

Organism: Homo sapiens
Source: OmniPath curated transcription factor targets

Targets, with the resources that list them, continued:
- ISG15: DoRothEA, PAZAR; PMID 21646355
- IST1: DoRothEA, ENCODE-proximal, PAZAR
- ITGB1BP1: DoRothEA, ENCODE-distal, PAZAR
- ITPRID2: DoRothEA, ENCODE-distal, HOCOMOCO, PAZAR
- KCNAB2: DoRothEA, HOCOMOCO, PAZAR; PMID 21646355
- KCNJ11: CollecTRI, DoRothEA, TRRUST; PMID 17894829
- KCTD1: DoRothEA, ENCODE-distal, PAZAR
- KCTD20: ENCODE-distal
- KDM5B: DoRothEA, ENCODE-distal, PAZAR
- KHDC4: ENCODE-distal
- KHNYN: DoRothEA, ENCODE-proximal, PAZAR
- KIF1B: DoRothEA, PAZAR; PMID 21646355
- KLC4: DoRothEA, ENCODE-proximal, PAZAR
- KLF1: ENCODE-distal
- KLHL21: DoRothEA, PAZAR; PMID 21646355
- KNL1: DoRothEA, ENCODE-proximal, HOCOMOCO, PAZAR
- KPNB1: DoRothEA, ENCODE-distal, PAZAR
- KRT1: ENCODE-distal
- KRT13: ENCODE-distal
- KRT15: ENCODE-distal
- KRT5: ENCODE-distal
- KRT6A: ENCODE-distal
- KRT6C: ENCODE-distal
- KRT75: ENCODE-distal
- LAMA5: DoRothEA, ENCODE-proximal, PAZAR, ReMap
- LAPTM4A: DoRothEA, ENCODE-proximal, PAZAR
- LBX2: DoRothEA, ENCODE-proximal, PAZAR
- LCAT: DoRothEA, ENCODE-proximal, PAZAR
- LCT: CollecTRI, PAZAR, TFactS; PMID 16301215
- LDLR: CollecTRI, DoRothEA, PAZAR, SIGNOR, TRRUST; PMID 21123766
- LEAP2: DoRothEA, ENCODE-proximal, JASPAR, PAZAR
- LEF1: ENCODE-distal
- LIME1: DoRothEA, ENCODE-proximal, PAZAR
- LINC00479: DoRothEA, ENCODE-proximal, PAZAR
- LIPC: CollecTRI, DoRothEA, ExTRI, PAZAR, TRRUST; PMID 16603721
- LRG1: DoRothEA, ENCODE-distal, PAZAR
- LRPPRC (leucine rich pentatricopeptide repeat containing): DoRothEA, ENCODE-distal, PAZAR
- LRRC47: DoRothEA, PAZAR; PMID 21646355
- LTB4R: DoRothEA, ENCODE-proximal, PAZAR
- LTB4R2: DoRothEA, ENCODE-proximal, PAZAR
- LTV1: DoRothEA, ENCODE-proximal, PAZAR
- LUZP4: DoRothEA, ENCODE-distal, PAZAR
- LZIC: DoRothEA, JASPAR, PAZAR; PMID 21646355
- MAGEA12: ENCODE-distal
- MAGEA2B: ENCODE-distal
- MAGEA3: ENCODE-distal
- MAGEA6 (MAGE family member A6): ENCODE-distal
- MAGEB1: ENCODE-distal
- MAGEB2: ENCODE-distal
- MAN1A1: DoRothEA, ENCODE-proximal, PAZAR
- MAP3K11: DoRothEA, ENCODE-proximal, HOCOMOCO, JASPAR, PAZAR
- MEIOB: ENCODE-distal
- MGST2: DoRothEA, ENCODE-proximal, PAZAR
- MIA2: DoRothEA, ENCODE-proximal, HOCOMOCO, PAZAR
- MIB2: DoRothEA, PAZAR; PMID 21646355
- MIDN: DoRothEA, ENCODE-proximal, PAZAR, ReMap
- MIR1915HG: DoRothEA, ENCODE-proximal, PAZAR
- MLH1: ENCODE-distal
- MMEL1: DoRothEA, PAZAR; PMID 21646355
- MMP7: CollecTRI, DoRothEA, ExTRI, TRRUST; PMID 15000152, 15817151, 20028760, 22232518
- MOGAT3: DoRothEA, ENCODE-proximal, PAZAR
- MOV10L1 (Mov10 like RNA helicase 1): DoRothEA, ENCODE-proximal, PAZAR
- MRPL20: DoRothEA, PAZAR; PMID 21646355
- MSH5: DoRothEA, ENCODE-proximal, PAZAR
- MST1: CollecTRI, DoRothEA, ENCODE-proximal, ExTRI, NTNU.Curated, PAZAR; PMID 8621550, 9668124, 9886825
- MT1G: ENCODE-distal
- MTF2: DoRothEA, ENCODE-distal, PAZAR
- MTRNR2L1: DoRothEA, ENCODE-proximal, PAZAR
- MTRNR2L8 (MT-RNR2 like 8 (pseudogene)): ENCODE-proximal
- MTTP: CollecTRI, DoRothEA, ExTRI, PAZAR, TRRUST; PMID 22357705, 15337761, 15547294, 7961826
- MXRA8: DoRothEA, PAZAR; PMID 21646355
- MYB: ENCODE-distal
- MYC: CollecTRI, DoRothEA, ExTRI, IntAct, PAZAR, TRRUST; PMID 12591729, 15024077, 19966299, 23714368
- MYEOV: DoRothEA, ENCODE-distal, PAZAR
- MYH7: DoRothEA, ENCODE-proximal, PAZAR
- NACC1: DoRothEA, ENCODE-distal, PAZAR
- NADK: DoRothEA, PAZAR; PMID 21646355
- NCKAP1: DoRothEA, ENCODE-distal, PAZAR
- NDC1: DoRothEA, ENCODE-distal, PAZAR
- NDUFA6: DoRothEA, ENCODE-proximal, HOCOMOCO, PAZAR
- NDUFS1: DoRothEA, ENCODE-proximal, PAZAR
- NELFE: ENCODE-proximal
- NEU4: DoRothEA, ENCODE-proximal, HOCOMOCO, JASPAR, PAZAR
- NEURL2: DoRothEA, ENCODE-proximal, JASPAR, PAZAR
- NFATC3: DoRothEA, ENCODE-proximal, PAZAR
- NFE2: DoRothEA, ENCODE-distal, PAZAR
- NFE2L2: DoRothEA, ENCODE-proximal, PAZAR
- NFKBIA (NFKB inhibitor alpha): DoRothEA, ENCODE-proximal, PAZAR
- NHERF1: CollecTRI, DoRothEA, ENCODE-proximal, GEREDB, PAZAR; PMID 17178913
- NHSL3: DoRothEA, ENCODE-distal, PAZAR
- NMU: ENCODE-distal
- NOP9: ENCODE-proximal
- NOSTRIN: ENCODE-distal
- NOTCH3: ENCODE-distal
- NOTUM (notum, palmitoleoyl-protein carboxylesterase): DoRothEA, ENCODE-distal, PAZAR
- NPC1L1: CollecTRI, DoRothEA, ExTRI, NTNU.Curated, PAZAR, SIGNOR, TFactS, TRRUST; PMID 18080173, 20460578, 20953676, 21123766
- NPHP4: DoRothEA, PAZAR; PMID 21646355
- NQO2 (N-ribosyldihydronicotinamide:quinone dehydrogenase 2): DoRothEA, ENCODE-proximal, PAZAR
- NR0B2: ARACNe-GTEx, CollecTRI, DoRothEA, ENCODE-proximal, ExTRI, NTNU.Curated, PAZAR; PMID 12842887, 16455805, 11679424
- NR1D1: DoRothEA, ENCODE-proximal, HOCOMOCO, JASPAR, PAZAR
- NR1I2: ARACNe-GTEx, CollecTRI, DoRothEA, DoRothEA-A, ExTRI, HTRI, HTRIdb, PAZAR, TFe, TRRUST; PMID 12601364, 12774017, 15331348, 18305375
- NR1I3: DoRothEA, ENCODE-proximal, PAZAR
- NSD2: DoRothEA, ENCODE-distal, PAZAR
- NSL1: DoRothEA, ENCODE-proximal, JASPAR, PAZAR
- NSMAF (neutral sphingomyelinase activation associated factor): ENCODE-distal
- NSMCE1: DoRothEA, ENCODE-proximal, PAZAR
- NUDT3 (nudix hydrolase 3): DoRothEA, ENCODE-distal, PAZAR
- NUP153: DoRothEA, ENCODE-distal, PAZAR
- NUP214: DoRothEA, ENCODE-distal, PAZAR
- NXPH2: DoRothEA, ENCODE-distal, PAZAR
- OLA1: DoRothEA, ENCODE-distal, PAZAR
- OPA1: DoRothEA, ENCODE-distal, PAZAR
- OSBPL10: DoRothEA, ENCODE-distal, PAZAR, ReMap
- PABPN1: DoRothEA, ENCODE-proximal, PAZAR
- PAGE1: ENCODE-distal
- PAK5: CollecTRI, DoRothEA, ExTRI, PAZAR; PMID 15615695
- PANK1: DoRothEA, ENCODE-proximal, PAZAR
- PARK7: DoRothEA, PAZAR; PMID 21646355
- PCGF5: DoRothEA, ENCODE-proximal, PAZAR
- PCK1: ARACNe-GTEx, CollecTRI, DoRothEA, DoRothEA-A, ENCODE-proximal, ExTRI, GEREDB, HTRI, HTRIdb, KEGG, NTNU.Curated, PAZAR, SIGNOR, TFactS; PMID 11557972, 12840167, 14722127, 16308421, 19651778, 19720831, 20577053, 7819133 and 2 more
- PCK2: ARACNe-GTEx, DoRothEA, ENCODE-proximal, KEGG, PAZAR
- PCSK9: CollecTRI, DoRothEA, PAZAR, SIGNOR, TRRUST; PMID 21123766
- PDIK1L (PDLIM1 interacting kinase 1 like): ENCODE-distal
- PECR: DoRothEA, ENCODE-proximal, PAZAR
- PEX10: DoRothEA, PAZAR; PMID 21646355
- PEX13: DoRothEA, ENCODE-proximal, PAZAR
- PEX14 (peroxisomal biogenesis factor 14): DoRothEA, PAZAR; PMID 21646355
- PGAP3: DoRothEA, ENCODE-proximal, PAZAR
- PGM2: DoRothEA, ENCODE-distal, PAZAR
- PHAF1: DoRothEA, ENCODE-proximal, PAZAR
- PIK3CD: DoRothEA, PAZAR; PMID 21646355
- PIK3CG: ENCODE-distal
- PIM1: DoRothEA, ENCODE-distal, PAZAR, ReMap
- PINK1: DoRothEA, ENCODE-proximal, HOCOMOCO, PAZAR
- PKLR: CollecTRI, DoRothEA, ENCODE-distal, ENCODE-proximal, ExTRI, HOCOMOCO, JASPAR, KEGG, NTNU.Curated, PAZAR; PMID 10787435, 16644726, 19406844, 23530060, 7755551, 8132632, 8246989, 8314745 and 2 more
- PLCD1: ENCODE-distal
- PLCH2: DoRothEA, HOCOMOCO, PAZAR; PMID 21646355
- PLEKHG5: DoRothEA, HOCOMOCO, PAZAR; PMID 21646355
- PLEKHG6: ARACNe-GTEx, DoRothEA, ENCODE-proximal, HOCOMOCO, PAZAR
- PLG: DoRothEA, ENCODE-proximal, PAZAR
- PLGLA: DoRothEA, ENCODE-proximal, PAZAR
- PLXNB1: DoRothEA, ENCODE-proximal, PAZAR
- POLR2B: ENCODE-distal
- POLR2H: DoRothEA, ENCODE-proximal, PAZAR
- POR: DoRothEA, ENCODE-proximal, PAZAR, ReMap
- PPARA: CollecTRI, DoRothEA, DoRothEA-A, ExTRI, GEREDB, HTRI, HTRIdb, JASPAR, NTNU.Curated, PAZAR, ReMap, TRRUST; PMID 11981036, 15912134, 17022998, 19933841
- PPIP5K2: ENCODE-distal
- PPP2R5C: DoRothEA, ENCODE-distal, PAZAR
- PRDM16: DoRothEA, PAZAR; PMID 21646355
- PRKAR2B: ENCODE-distal
- PRKCB (protein kinase C beta): DoRothEA, ENCODE-distal, PAZAR
- PRKCZ: DoRothEA, PAZAR; PMID 21646355
- PRPF40A: DoRothEA, ENCODE-distal, PAZAR
- PRRC1: DoRothEA, ENCODE-distal, PAZAR
- PRXL2B: DoRothEA, PAZAR; PMID 21646355
- PSMB3: DoRothEA, ENCODE-proximal, PAZAR
- PSMD1: DoRothEA, ENCODE-proximal, PAZAR
- PSME1: DoRothEA, ENCODE-distal, PAZAR
- PSME2: DoRothEA, ENCODE-proximal, PAZAR
- PSMG2: ENCODE-distal
- PUS10: ENCODE-proximal
- RAB17: DoRothEA, ENCODE-proximal, PAZAR
- RAB37: DoRothEA, ENCODE-proximal, HOCOMOCO, JASPAR, PAZAR
- RASA4: ENCODE-distal
- RBKS: DoRothEA, ENCODE-proximal, PAZAR
- RBM39: DoRothEA, ENCODE-proximal, PAZAR
- RECQL5: DoRothEA, ENCODE-distal, PAZAR
- RER1 (retention in endoplasmic reticulum sorting receptor 1): DoRothEA, PAZAR; PMID 21646355
- RERE: DoRothEA, PAZAR, ReMap; PMID 21646355
- RHAG: ENCODE-distal
- RHD: ENCODE-distal
- RHOXF2: ENCODE-distal
- RHOXF2B: ENCODE-distal
- RIF1: ENCODE-distal
- RIPOR3: DoRothEA, ENCODE-distal, PAZAR
- RMI2 (RecQ mediated genome instability 2): DoRothEA, ENCODE-distal, PAZAR
- RNASE2: CollecTRI, DoRothEA, DoRothEA-A, ExTRI, HTRI, HTRIdb, NTNU.Curated, PAZAR, TRRUST; PMID 19115260
- RNASE4: DoRothEA, ENCODE-proximal, PAZAR
- RND2: ENCODE-distal
- RNF149: DoRothEA, ENCODE-proximal, PAZAR
- RNF207: DoRothEA, PAZAR; PMID 21646355
- RNF223 (ring finger protein 223): DoRothEA, PAZAR; PMID 21646355
- RO60: ENCODE-distal
- RPL13A: ENCODE-distal
- RPS6KA6: CollecTRI, DoRothEA, ExTRI, PAZAR; PMID 15615695
- RTBDN: DoRothEA, ENCODE-distal, PAZAR
- SACK1H (scaffolding CK1 anchoring protein H): DoRothEA, ENCODE-proximal, PAZAR
- SAMSN1: ENCODE-distal
- SARDH: DoRothEA, ENCODE-proximal, PAZAR, ReMap
- SARM1: DoRothEA, ENCODE-proximal, PAZAR
- SBK1: DoRothEA, ENCODE-distal, PAZAR
- SCAF11: DoRothEA, ENCODE-proximal, HOCOMOCO, JASPAR, PAZAR
- SCAP: DoRothEA, ENCODE-distal, PAZAR, ReMap
- SCNN1D: DoRothEA, PAZAR; PMID 21646355
- SDE2 (spliceosome associated SDE2): ENCODE-distal
- SEBOX: ENCODE-proximal
- SEC16A: DoRothEA, ENCODE-distal, PAZAR
- SEC23A (SEC23 homolog A, COPII component): DoRothEA, ENCODE-proximal, PAZAR, ReMap
- SELENOP: CollecTRI, DoRothEA, ENCODE-proximal, ExTRI, HOCOMOCO, NTNU.Curated, PAZAR, ReMap, TFe; PMID 18972406
- SEPTIN9: DoRothEA, ENCODE-proximal, PAZAR, ReMap
- SERHL2: DoRothEA, ENCODE-distal, PAZAR
- SERPINA1: CollecTRI, DoRothEA, ENCODE-distal, ENCODE-proximal, ExTRI, IntAct, PAZAR; PMID 10330009, 9927755
- SERPINB1: DoRothEA, ENCODE-proximal, PAZAR
- SERPINC1: CollecTRI, DoRothEA, DoRothEA-A, PAZAR, TRRUST; PMID 7758957, 8910619
- SHBG: CollecTRI, DoRothEA, DoRothEA-A, ExTRI, HOCOMOCO, PAZAR, TRRUST; PMID 17992261, 19786070, 22210320, 9852068
- SKI: DoRothEA, PAZAR, ReMap; PMID 21646355
- SKP1: DoRothEA, ENCODE-distal, PAZAR
- SLC13A3: DoRothEA, ENCODE-distal, PAZAR, ReMap
- SLC16A3: DoRothEA, ENCODE-proximal, PAZAR
- SLC22A1: CollecTRI, DoRothEA, GEREDB, PAZAR; PMID 16436500
- SLC22A6: CollecTRI, DoRothEA, DoRothEA-A, ExTRI, GEREDB, HTRI, HTRIdb, TRRUST; PMID 17344191, 22808265
- SLC22A7: ARACNe-GTEx, CollecTRI, DoRothEA, ENCODE-proximal, ExTRI, NTNU.Curated, PAZAR, ReMap; PMID 15692145
- SLC25A25: DoRothEA, ENCODE-proximal, PAZAR
- SLC25A33: DoRothEA, PAZAR; PMID 21646355
- SLC26A1: ENCODE-proximal
- SLC26A3: ARACNe-GTEx, CollecTRI, DoRothEA, ExTRI, NTNU.Curated, PAZAR, TRRUST; PMID 17761837
- SLC28A1: CollecTRI, DoRothEA, ENCODE-proximal, ExTRI, PAZAR; PMID 19228884
- SLC2A4RG: DoRothEA, ENCODE-proximal, PAZAR
- SLC2A9 (solute carrier family 2 member 9): DoRothEA, ENCODE-proximal, PAZAR, ReMap
- SLC33A2: DoRothEA, ENCODE-proximal, PAZAR
- SLC35E2B: DoRothEA, PAZAR; PMID 21646355
- SLC38A3: DoRothEA, ENCODE-proximal, PAZAR
- SLC40A1: DoRothEA, ENCODE-distal, PAZAR, ReMap
- SLC45A1: DoRothEA, PAZAR; PMID 21646355
- SLC45A4: DoRothEA, ENCODE-proximal, HOCOMOCO, PAZAR
- SLC4A1: DoRothEA, ENCODE-distal, PAZAR
- SLC7A5P2: DoRothEA, ENCODE-proximal, PAZAR
- SLCO2B1: DoRothEA, ENCODE-proximal, HOCOMOCO, JASPAR, PAZAR, ReMap
- SMAP2: DoRothEA, ENCODE-distal, PAZAR
- SMPDL3A: DoRothEA, ENCODE-proximal, PAZAR
- SMYD3: DoRothEA, ENCODE-distal, PAZAR
- SMYD5: DoRothEA, ENCODE-proximal, PAZAR
- SOAT2: CollecTRI, DoRothEA, ENCODE-proximal, ExTRI, IntAct, PAZAR; PMID 22155889
- SP5: DoRothEA, ENCODE-proximal, PAZAR
- SPATA2: DoRothEA, ENCODE-proximal, PAZAR
- SPN: DoRothEA, ENCODE-distal, PAZAR
- SPSB1: DoRothEA, PAZAR; PMID 21646355
- SRC (SRC proto-oncogene, non-receptor tyrosine kinase): CollecTRI, DoRothEA, ENCODE-proximal, ExTRI, HOCOMOCO, PAZAR, ReMap; PMID 10915780
- SRCAP (Snf2 related CREBBP activator protein): DoRothEA, ENCODE-distal, PAZAR
- SRCIN1: DoRothEA, ENCODE-proximal, PAZAR
- SRPK2: DoRothEA, ENCODE-distal, PAZAR
- SRRM1: DoRothEA, ENCODE-distal, PAZAR
- SRSF11: ENCODE-proximal
- SSU72: DoRothEA, PAZAR; PMID 21646355
- SSUH2: DoRothEA, ENCODE-proximal, PAZAR
- ST6GALNAC1 (ST6 N-acetylgalactosaminide alpha-2,6-sialyltransferase 1): DoRothEA, ENCODE-distal, PAZAR
- STAG2: DoRothEA, ENCODE-distal, HOCOMOCO, JASPAR, PAZAR
- STAR: ENCODE-distal
- STARD7: DoRothEA, ENCODE-proximal, PAZAR
- STAT5A: DoRothEA, ENCODE-distal, PAZAR
- STAT5B (signal transducer and activator of transcription 5B): DoRothEA, ENCODE-distal, PAZAR
- STRIP2: DoRothEA, ENCODE-distal, PAZAR
- STX16: DoRothEA, ENCODE-proximal, PAZAR
- SULT2A1: ARACNe-GTEx, CollecTRI, DoRothEA, DoRothEA-A, ExTRI, HTRI, HTRIdb, IntAct, PAZAR, TFe; PMID 17595319, 17687072
- SYNJ2: DoRothEA, ENCODE-proximal, PAZAR, ReMap
- TAS1R1: DoRothEA, PAZAR; PMID 21646355
- TATDN3 (TatD DNase domain containing 3): DoRothEA, ENCODE-proximal, JASPAR, PAZAR
- TBP: CollecTRI, DoRothEA, PAZAR, TRRUST; PMID 19805548
- TCAF1: DoRothEA, ENCODE-proximal, PAZAR
- TCF7L2: CollecTRI, DoRothEA, PAZAR, ReMap, TRRUST; PMID 22951069
- TDP2: DoRothEA, ENCODE-proximal, PAZAR
- TEN1: ENCODE-proximal
- TEX15: ENCODE-distal
- TF: CollecTRI, DoRothEA, ENCODE-proximal, ExTRI, GEREDB, NTNU.Curated, PAZAR; PMID 8550563, 9053305
- TJAP1: DoRothEA, ENCODE-proximal, PAZAR
- TK1: ENCODE-proximal
- TKTL1: ENCODE-distal
- TLCD3B: DoRothEA, ENCODE-distal, PAZAR
- TMBIM1: DoRothEA, ENCODE-proximal, HOCOMOCO, PAZAR, ReMap
- TMEM150A: DoRothEA, ENCODE-proximal, PAZAR
- TMEM169: DoRothEA, ENCODE-proximal, PAZAR
- TMEM278: DoRothEA, PAZAR; PMID 21646355
- TMEM37: DoRothEA, ENCODE-proximal, PAZAR, ReMap
- TMEM52: DoRothEA, PAZAR; PMID 21646355
- TNFRSF14: DoRothEA, PAZAR; PMID 21646355
- TNFSF11: ENCODE-distal
- TNPO1: ENCODE-distal
- TP53BP2: ENCODE-distal
- TP53INP2 (tumor protein p53 inducible nuclear protein 2): DoRothEA, ENCODE-proximal, PAZAR
- TP73: DoRothEA, PAZAR; PMID 21646355
- TPRG1L: DoRothEA, PAZAR; PMID 21646355
- TRIM15: ARACNe-GTEx, DoRothEA, ENCODE-proximal, PAZAR
- TRIM47: DoRothEA, ENCODE-proximal, PAZAR
- TRMT1L: ENCODE-distal
- TSPO: ENCODE-distal
- TTC31: DoRothEA, ENCODE-proximal, JASPAR, PAZAR
- TTC34: DoRothEA, PAZAR; PMID 21646355
- TTYH3: DoRothEA, ENCODE-proximal, PAZAR, ReMap
- TXNDC11: DoRothEA, ENCODE-proximal, PAZAR
- UBAC1: ENCODE-distal
- UBAP2L: DoRothEA, ENCODE-distal, HOCOMOCO, PAZAR
- UBASH3A: ENCODE-distal
- UBE4B: DoRothEA, PAZAR; PMID 21646355
- UBR4: DoRothEA, ENCODE-distal, ENCODE-proximal, PAZAR
- UCKL1: DoRothEA, ENCODE-proximal, PAZAR
- UGDH: DoRothEA, ENCODE-proximal, PAZAR
- UGT1A7: CollecTRI, DoRothEA, ExTRI, GEREDB, TRRUST; PMID 15470081, 20406851
- UGT2B10: ARACNe-GTEx, DoRothEA, ENCODE-proximal, PAZAR
- UGT2B7: ARACNe-GTEx, CollecTRI, DoRothEA, ExTRI, PAZAR, TRRUST; PMID 19541828, 21415305
- UNC93A: DoRothEA, ENCODE-proximal, PAZAR
- USP15: ENCODE-distal
- USP20: ENCODE-distal
- USP9X: DoRothEA, ENCODE-distal, PAZAR
- VAMP5 (vesicle associated membrane protein 5): DoRothEA, ENCODE-proximal, HOCOMOCO, PAZAR
- VAT1L: ENCODE-distal
- VCX: DoRothEA, ENCODE-distal, PAZAR
- VCX3B (variable charge X-linked 3B): ENCODE-distal
- VIL1: ARACNe-GTEx, DoRothEA, ENCODE-proximal, PAZAR
- VTN: ENCODE-proximal
- VWA1: DoRothEA, PAZAR; PMID 21646355
- VWDE: ENCODE-distal
- WDTC1: DoRothEA, ENCODE-distal, PAZAR
- XYLB (xylulokinase): DoRothEA, ENCODE-proximal, PAZAR
- ZBTB35: DoRothEA, ENCODE-distal, PAZAR
- ZBTB48: DoRothEA, PAZAR; PMID 21646355
- ZFAND2B (zinc finger AN1-type containing 2B): DoRothEA, ENCODE-proximal, HOCOMOCO, PAZAR
- ZFP36 (ZFP36 zinc finger CCCH-type): ENCODE-proximal
- ZFP36L2: DoRothEA, ENCODE-proximal, PAZAR, ReMap
- ZNF175: ENCODE-distal
- ZNF184: DoRothEA, ENCODE-proximal, PAZAR
- ZNF219: DoRothEA, ENCODE-proximal, PAZAR
- ZNF460: DoRothEA, ENCODE-distal, PAZAR
- ZNF587: ENCODE-distal
- ZNF805: DoRothEA, ENCODE-distal, PAZAR
